Organism: Homo sapiens

Ligands in cell-cell communication lists:
- COL10A1 (Collagen alpha-1(X) chain): listed by CellPhoneDB v5, ICELLNET v2; Adhesion by Collagen/Integrin; adhesion-adhesion; ECM interaction: COL; PMID 15147720, 26857815, 16988024, 21421911
- COL11A1 (Collagen alpha-1(XI) chain): listed by CellPhoneDB v5, ICELLNET v2; Adhesion by Collagen/Integrin; adhesion-adhesion; ECM interaction: COL; PMID 15147720, 26857815, 16988024, 21421911
- COL11A2 (Collagen alpha-2(XI) chain): listed by CellPhoneDB v5, ICELLNET v2; Adhesion by Collagen/Integrin; adhesion-adhesion; ECM interaction: COL; PMID 15147720, 26857815, 16988024, 21421911
- COL12A1 (Collagen alpha-1(XII) chain): listed by CellPhoneDB v5, ICELLNET v2; Adhesion by Collagen/Integrin; adhesion-adhesion; ECM interaction: COL; PMID 15147720, 26857815, 16988024, 21421911
- COL13A1 (Collagen alpha-1(XIII) chain): listed by CellPhoneDB v5, ICELLNET v2; Adhesion by Collagen/Integrin; adhesion-adhesion; ECM interaction: COL; PMID 15147720, 26857815, 16988024, 21421911
- COL14A1 (Collagen alpha-1(XIV) chain): listed by CellPhoneDB v5, ICELLNET v2; Adhesion by Collagen/Integrin; adhesion-adhesion; ECM interaction: COL; PMID 15147720, 26857815, 16988024, 21421911
- COL15A1 (Collagen alpha-1(XV) chain): listed by CellPhoneDB v5, ICELLNET v2; Adhesion by Collagen/Integrin; adhesion-adhesion; ECM interaction: COL; PMID 15147720, 26857815, 16988024, 21421911
- COL16A1 (Collagen alpha-1(XVI) chain): listed by CellPhoneDB v5, ICELLNET v2; Adhesion by Collagen/Integrin; adhesion-adhesion; ECM interaction: COL; PMID 15147720, 26857815, 16988024, 21421911
- COL17A1 (Collagen alpha-1(XVII) chain): listed by CellPhoneDB v5, ICELLNET v2; Adhesion by Collagen/Integrin; adhesion-adhesion; ECM interaction: COL; PMID 15147720, 26857815, 16988024, 21421911
- COL18A1 (Collagen alpha-1(XVIII) chain): listed by CellPhoneDB v5, ICELLNET v2; Adhesion by Collagen/Integrin; adhesion-adhesion; ECM interaction: COL; PMID 15147720, 26857815, 16988024, 21421911
- COL19A1 (Collagen alpha-1(XIX) chain): listed by CellPhoneDB v5, ICELLNET v2; Adhesion by Collagen/Integrin; adhesion-adhesion; ECM interaction: COL; PMID 15147720, 26857815, 16988024, 21421911
- COL1A1 (Collagen alpha-1(I) chain): listed by CellPhoneDB v5, ICELLNET v2; Adhesion by Collagen/Integrin; adhesion-adhesion; ECM interaction: COL; PMID 15147720, 26857815, 16988024, 21421911
- COL1A2 (Collagen alpha-2(I) chain): listed by CellPhoneDB v5, ICELLNET v2; Adhesion by Collagen/Integrin; adhesion-adhesion; ECM interaction: COL; PMID 15147720, 26857815, 16988024, 21421911
- COL20A1 (Collagen alpha-1(XX) chain): listed by CellPhoneDB v5, ICELLNET v2; Adhesion by Collagen/Integrin; adhesion-adhesion; ECM interaction: COL; PMID 15147720, 26857815, 16988024, 21421911
- COL21A1 (Collagen alpha-1(XXI) chain): listed by CellPhoneDB v5, ICELLNET v2; Adhesion by Collagen/Integrin; adhesion-adhesion; ECM interaction: COL; PMID 15147720, 26857815, 16988024, 21421911
- COL22A1 (Collagen alpha-1(XXII) chain): listed by CellPhoneDB v5, ICELLNET v2; Adhesion by Collagen/Integrin; adhesion-adhesion; ECM interaction: COL; PMID 15147720, 26857815, 16988024, 21421911
- COL24A1 (Collagen alpha-1(XXIV) chain): listed by CellPhoneDB v5, ICELLNET v2; Adhesion by Collagen/Integrin; adhesion-adhesion; ECM interaction: COL; PMID 15147720, 26857815, 16988024, 21421911
- COL26A1 (Collagen alpha-1(XXVI) chain): listed by CellPhoneDB v5, ICELLNET v2; Adhesion by Collagen/Integrin; adhesion-adhesion; ECM interaction: COL; PMID 15147720, 26857815, 16988024, 21421911
- COL27A1 (Collagen alpha-1(XXVII) chain): listed by CellPhoneDB v5, ICELLNET v2; Adhesion by Collagen/Integrin; adhesion-adhesion; ECM interaction: COL; PMID 15147720, 26857815, 16988024, 21421911
- COL28A1 (Collagen alpha-1(XXVIII) chain): listed by CellPhoneDB v5, ICELLNET v2; Adhesion by Collagen/Integrin; adhesion-adhesion; ECM interaction: COL; PMID 15147720, 26857815, 16988024, 21421911
- COL2A1 (Collagen alpha-1(II) chain): listed by CellPhoneDB v5, ICELLNET v2; Adhesion by Collagen/Integrin; adhesion-adhesion; ECM interaction: COL; PMID 15147720, 26857815, 16988024, 21421911
- COL3A1 (Collagen alpha-1(III) chain): listed by CellPhoneDB v5, ICELLNET v2; Adhesion by Collagen/Integrin; adhesion-adhesion; ECM interaction: COL; PMID 15147720, 26857815, 16988024, 21421911
- COL4A1 (Collagen alpha-1(IV) chain): listed by CellPhoneDB v5, ICELLNET v2; Adhesion by Collagen/Integrin; adhesion-adhesion; ECM interaction: COL; PMID 15147720, 26857815, 16988024, 21421911
- COL4A2 (Collagen alpha-2(IV) chain): listed by CellPhoneDB v5, ICELLNET v2; Adhesion by Collagen/Integrin; adhesion-adhesion; ECM interaction: COL; PMID 15147720, 26857815, 16988024, 21421911
- COL4A3 (Collagen alpha-3(IV) chain): listed by CellPhoneDB v5, ICELLNET v2; Adhesion by Collagen/Integrin; adhesion-adhesion; ECM interaction: COL; PMID 15147720, 26857815, 16988024, 21421911
- COL4A4 (Collagen alpha-4(IV) chain): listed by CellPhoneDB v5, ICELLNET v2; Adhesion by Collagen/Integrin; adhesion-adhesion; ECM interaction: COL; PMID 15147720, 26857815, 16988024, 21421911
- COL4A5 (Collagen alpha-5(IV) chain): listed by CellPhoneDB v5, ICELLNET v2; Adhesion by Collagen/Integrin; adhesion-adhesion; ECM interaction: COL; PMID 15147720, 26857815, 16988024, 21421911
- COL4A6 (Collagen alpha-6(IV) chain): listed by CellPhoneDB v5, ICELLNET v2; Adhesion by Collagen/Integrin; adhesion-adhesion; ECM interaction: COL; PMID 15147720, 26857815, 16988024, 21421911
- COL5A1 (Collagen alpha-1(V) chain): listed by CellPhoneDB v5, ICELLNET v2; Adhesion by Collagen/Integrin; adhesion-adhesion; ECM interaction: COL; PMID 15147720, 26857815, 16988024, 21421911
- COL5A2 (Collagen alpha-2(V) chain): listed by CellPhoneDB v5, ICELLNET v2; Adhesion by Collagen/Integrin; adhesion-adhesion; ECM interaction: COL; PMID 15147720, 26857815, 16988024, 21421911
- COL5A3 (Collagen alpha-3(V) chain): listed by CellPhoneDB v5, ICELLNET v2; Adhesion by Collagen/Integrin; adhesion-adhesion; ECM interaction: COL; PMID 15147720, 26857815, 16988024, 21421911
- COL6A1 (Collagen alpha-1(VI) chain): listed by CellPhoneDB v5, ICELLNET v2; Adhesion by Collagen/Integrin; adhesion-adhesion; ECM interaction: COL; PMID 15147720, 26857815, 16988024, 21421911
- COL6A2 (Collagen alpha-2(VI) chain): listed by CellPhoneDB v5, ICELLNET v2; Adhesion by Collagen/Integrin; adhesion-adhesion; ECM interaction: COL; PMID 15147720, 26857815, 16988024, 21421911
- COL6A3 (Collagen alpha-3(VI) chain): listed by CellPhoneDB v5, ICELLNET v2; Adhesion by Collagen/Integrin; adhesion-adhesion; ECM interaction: COL; PMID 15147720, 26857815, 16988024, 21421911
- COL6A5 (Collagen alpha-5(VI) chain): listed by CellPhoneDB v5, ICELLNET v2; Adhesion by Collagen/Integrin; adhesion-adhesion; ECM interaction: COL; PMID 15147720, 26857815, 16988024, 21421911
- COL6A6 (Collagen alpha-6(VI) chain): listed by CellPhoneDB v5, ICELLNET v2; Adhesion by Collagen/Integrin; adhesion-adhesion; ECM interaction: COL; PMID 15147720, 26857815, 16988024, 21421911
- COL7A1 (Collagen alpha-1(VII) chain): listed by CellPhoneDB v5, ICELLNET v2; Adhesion by Collagen/Integrin; adhesion-adhesion; ECM interaction: COL; PMID 15147720, 26857815, 16988024, 21421911
- COL8A1 (Collagen alpha-1(VIII) chain): listed by CellPhoneDB v5, ICELLNET v2; Adhesion by Collagen/Integrin; adhesion-adhesion; ECM interaction: COL; PMID 15147720, 26857815, 16988024, 21421911
- COL8A2 (Collagen alpha-2(VIII) chain): listed by CellPhoneDB v5, ICELLNET v2; Adhesion by Collagen/Integrin; adhesion-adhesion; ECM interaction: COL; PMID 15147720, 26857815, 16988024, 21421911
- COL9A1 (Collagen alpha-1(IX) chain): listed by CellPhoneDB v5, ICELLNET v2; Adhesion by Collagen/Integrin; adhesion-adhesion; ECM interaction: COL; PMID 15147720, 26857815, 16988024, 21421911
- COL9A2 (Collagen alpha-2(IX) chain): listed by CellPhoneDB v5, ICELLNET v2; Adhesion by Collagen/Integrin; adhesion-adhesion; ECM interaction: COL; PMID 15147720, 26857815, 16988024, 21421911
- COL9A3 (Collagen alpha-3(IX) chain): listed by CellPhoneDB v5, ICELLNET v2; Adhesion by Collagen/Integrin; adhesion-adhesion; ECM interaction: COL; PMID 15147720, 26857815, 16988024, 21421911
- FN1 (Fibronectin): listed by CellPhoneDB v5; Adhesion by Fibronectin; adhesion-adhesion

Receptor: ITGB1+ITGA10